Pathway: branched-chain fatty acid metabolism
Organism: Mycobacterium bovis (strain ATCC BAA-935 / AF2122/97)

Class: Lipid metabolism

Member: Methyl-branched lipid omega-hydroxylase, gene cyp124 (BQ2027_MB2289), UniProt P0A517, EC 1.14.15.14, 1.14.15.28
  a methyl-branched lipid + O2 + 2 reduced ferredoxin [iron-sulfur] cluster + 2 H(+) = an omega-hydroxy-methyl-branched lipid + H2O + 2 oxidized ferredoxin [iron-sulfur] cluster.
  cholest-4-en-3-one + 6 reduced [2Fe-2S]-[ferredoxin] + 3 O2 + 5 H(+) = (25R)-3-oxocholest-4-en-26-oate + 6 oxidized [2Fe-2S]-[ferredoxin] + 4 H2O [RHEA:49996]
  Cofactors: heme
  Function: Primarily hydroxylates the omega-carbon of a number of methyl-branched lipids, including (2E,6E)-farnesol, phytanate, geranylgeraniol, 15-methylpalmitate and (2E,6E)-farnesyl diphosphate. Also catalyzes the sequential oxidation of the terminal methyl of cholest-4-en-3-one into (25R)-26-hydroxycholest-4-en-3-one (alcohol), (25R)-26-oxocholest-4-en-3-one (aldehyde), to finally yield the carboxylic acid (25R)-3-oxocholest-4-en-26-oate. Also able to sequentially oxidize cholesterol itself, not only cholest-4-en-3-one.
  Evidence for the pathway: by similarity
